Pathway figure: First report of triterpenes pathway in Calotropis procera revealed to accumulate beta-amyrin
Paper: First report of triterpenes pathway in Calotropis procera revealed to accumulate beta-amyrin. Sabah Hassan, et al. Saudi J Biol Sci. 2022 May;29(5):3647-3653. PMC9280243, F1

Caption: Triterpenoids biosynthetic pathway. Low and no regulated enzymes in red color, high and regulated enzymes in blue color. (For interpretation of the references to colour in this figure legend, the reader is referred to the web version of this article.)
